Drug: Epanolol (USAN/INN)
KEGG drug D06646

## Properties
  Formula: C20H23N3O4
  Exact mass: 369.1689
  Mol weight: 369.41

## Efficacy
  Antihypertensive, Vasodilator, beta1-Adrenergic receptor antagonist

## Targets
  ADRB1

## Pathways of the targets
  Neuroactive ligand-receptor interaction (hsa04080)
  Adrenergic signaling in cardiomyocytes (hsa04261)

## Class
  Cardiovascular agent
  DG01466  Adrenergic receptor antagonist
  DG01464  beta-Adrenergic receptor antagonist (Beta blocker)
  DG01461  beta1-Adrenergic receptor antagonist
  DG01653  Antiarrhythmics
  DG01806  Class II antiarrhythmic agent

## Classification
  Anatomical Therapeutic Chemical (ATC) classification > C CARDIOVASCULAR SYSTEM > C07 BETA BLOCKING AGENTS > C07A BETA BLOCKING AGENTS > C07AB Beta blocking agents, selective > C07AB10 Epanolol
  Drug groups > Cardiovascular agent > DG01466  Adrenergic receptor antagonist > DG01464  beta-Adrenergic receptor antagonist (Beta blocker) > DG01461  beta1-Adrenergic receptor antagonist
  Drug groups > Cardiovascular agent > DG01653  Antiarrhythmics > DG01806  Class II antiarrhythmic agent
  Target-based classification of drugs > G Protein-coupled receptors > Rhodopsin family > Adrenaline > ADRB1

## Comment
  Propranolol derivative
  Same as: C11773
  ATC code: C07AB10

## Cross-references
  CAS: 86880-51-5
  PubChem: 47208297
  LigandBox: D06646
  NIKKAJI: J25.825C
